An enzyme

[Reaction]
* ATP + (S)-4,5-dihydroxypentane-2,3-dione = ADP + (S)-4-hydroxypentane-2,3-dione 5-phosphate

[Reactions in KEGG]
* ATP + (S)-4,5-Dihydroxypentane-2,3-dione <=> ADP + (4S)-4-Hydroxy-5-phosphooxypentane-2,3-dione (R11183)

[Substrates]
* ATP; (S)-4,5-dihydroxypentane-2,3-dione

[Products]
* ADP; (S)-4-Hydroxy-5-phosphonooxypentane-2,3-dione

Name of this enzyme: autoinducer-2 kinase
EC 2.7.1.189
Class: Transferases > Transferring phosphorus-containing groups > Phosphotransferases with an alcohol group as acceptor
Systematic name: ATP:(S)-4,5-dihydroxypentane-2,3-dione 5-phosphotransferase
Also called: lsrK (gene name)

[Comment]
* The enzyme participates in a degradation pathway of the bacterial quorum-sensing autoinducer molecule AI-2.

[Orthologs]
* autoinducer-2 kinase (lsrK, K11216): E. coli lsrK

[History]
* EC 2.7.1.189 created 2015

[References]
* Xavier KB et al. Phosphorylation and processing of the quorum-sensing molecule autoinducer-2 in enteric bacteria. ACS Chem Biol 2:128-36 (2007) PMID:17274596
* Roy V et al. Cross species quorum quenching using a native AI-2 processing enzyme. ACS Chem Biol 5:223-32 (2010) PMID:20025244
* Zhu J et al. Mechanistic insights into the LsrK kinase required for autoinducer-2 quorum sensing activation. J Am Chem Soc 135:7827-30 (2013) PMID:23672516
